PTS system N-acetylmuramic acid-specific EIIBC component (murP, b2429, UniProt P77272); also called EIIBC-MurNAc, N-acetylmuramic acid-specific phosphotransferase enzyme IIB component, PTS system N-acetylmuramic acid-specific EIIB component, N-acetylmuramic acid permease IIC component, PTS system N-acetylmuramic acid-specific EIIC component

Organism: Escherichia coli K-12 MG1655
EC: 2.7.1.192
Location: Cell inner membrane; Multi-pass membrane protein
General function: Involved in protein-N(PI)-phosphohistidine-sugar phosphotransferase activity
Specific function: The phosphoenolpyruvate-dependent sugar phosphotransferase system (sugar PTS), a major carbohydrate active -transport system, catalyzes the phosphorylation of incoming sugar substrates concomitantly with their translocation across the cell membrane. This system is involved in N-acetylmuramic acid (MurNAc) transport, yielding cytoplasmic MurNAc-6-P. Is responsible for growth on MurNAc as the sole source of carbon and energy. Is also able to take up anhydro-N-acetylmuramic acid (anhMurNAc), but cannot phosphorylate the carbon 6, probably because of the 1,6- anhydro ring

Reactions
Protein EIIB N(pi)-phospho-L-histidine/cysteine + Sucrose => protein EIIB + sugar phosphate (PMID 22102590)
Protein N(pi)-phospho-L-histidine + Sugar <=> Protein histidine + Sugar phosphate (R03076)
N-Acetyl-D-muramoate + Protein N(pi)-phospho-L-histidine <=> N-Acetylmuramic acid 6-phosphate + Protein histidine
HPr - phosphorylated + MurNAc => HPr + MurNAc-6-P

Metabolites
CL(17:0cycw7c/16:0/17:0cycw7c/16:1(9Z)); CL(17:0cycw7c/16:1(9Z)/17:0cycw7c/19:0cycv8c); D-Erythrose 4-phosphate; Erythrose; MurNAc-6-P; N-Acetyl-D-muramoate; N-Acetylmuramic acid 6-phosphate; Phosphoenolpyruvic acid; Pyruvic acid; Sucrose; Sucrose-6-phosphate

Gene Ontology
Component: cell part; membrane
Function: carbohydrate transmembrane transporter activity; cation transmembrane transporter activity; cation:sugar symporter activity; ion transmembrane transporter activity; protein-N(PI)-phosphohistidine-sugar phosphotransferase activity; solute:cation symporter activity; substrate-specific transmembrane transporter activity; sugar:hydrogen symporter activity; transmembrane transporter activity; transporter activity
Process: carbohydrate transport; establishment of localization; phosphoenolpyruvate-dependent sugar phosphotransferase system; transport

References
PMID 9278503, PMID 15060041, PMID 15919996, PMID 16738553, PMID 18723630, PMID 16452451, PMID 9205837